Chemokine signaling pathway (part 2 of 2)
Organism: Mus musculus. WikiPathways WP2292.
Classified as: chemokine mediated signaling pathway

- Gm12844: Original kegg element: gene;9;mmu:11848 mmu:433749
- Jak3: Original kegg element: gene;3;mmu:16452 mmu:16453
- Pak1: Original kegg element: gene;42;mmu:18479
- Wasl: Original kegg element: gene;33;mmu:22376 mmu:73178
- Cxcl5: Original kegg element: gene;2;mmu:100039053 mmu:100039863 mmu:100504977 mmu:14825 mmu:15945 mmu:16963 mmu:17329 mmu:18829 mmu:20290 mmu:20292 mmu:20293 mmu:20295 mmu:20296 mmu:20297 mmu:20299 mmu:20300 mmu:20301 mmu:20302 mmu:20303 mmu:20304 mmu:20305 mmu:20306 mmu:20307 mmu:20308 mmu:20309 mmu:20310 mmu:20311 mmu:20312 mmu:20315 mmu:24047 mmu:541307 mmu:55985 mmu:56066 mmu:56221 mmu:56744 mmu:56838 mmu:57266 mmu:57349 mmu:65956 mmu:66102
- Bcar1: Original kegg element: gene;20;mmu:12927
- Gng2: Original kegg element: gene;18;mmu:100042311 mmu:100043318 mmu:100043507 mmu:100503710 mmu:14688 mmu:14693 mmu:14695 mmu:14696 mmu:14697 mmu:14699 mmu:14700 mmu:14701 mmu:14702 mmu:14704 mmu:14706 mmu:14707 mmu:14708 mmu:14709 mmu:14710 mmu:436049 mmu:64337 mmu:66066
- Rasgrp2: Original kegg element: gene;31;mmu:19395
- Stat1: Original kegg element: gene;43;mmu:20846 mmu:20847 mmu:20848 mmu:20851
- [MAPK signaling pathway]: WikiPathways pathway: WP493
- Shc3: Original kegg element: gene;16;mmu:20416 mmu:20418 mmu:216148 mmu:271849
- Pik3cb: Original kegg element: gene;10;mmu:18706 mmu:18707 mmu:18708 mmu:18709 mmu:18710 mmu:30955 mmu:320207 mmu:74769
- Ccl1: Original kegg element: gene;2;mmu:100039053 mmu:100039863 mmu:100504977 mmu:14825 mmu:15945 mmu:16963 mmu:17329 mmu:18829 mmu:20290 mmu:20292 mmu:20293 mmu:20295 mmu:20296 mmu:20297 mmu:20299 mmu:20300 mmu:20301 mmu:20302 mmu:20303 mmu:20304 mmu:20305 mmu:20306 mmu:20307 mmu:20308 mmu:20309 mmu:20310 mmu:20311 mmu:20312 mmu:20315 mmu:24047 mmu:541307 mmu:55985 mmu:56066 mmu:56221 mmu:56744 mmu:56838 mmu:57266 mmu:57349 mmu:65956 mmu:66102
- Pik3cd: Original kegg element: gene;10;mmu:18706 mmu:18707 mmu:18708 mmu:18709 mmu:18710 mmu:30955 mmu:320207 mmu:74769
- Ccr7: Original kegg element: gene;1;mmu:12145 mmu:12458 mmu:12765 mmu:12766 mmu:12767 mmu:12768 mmu:12769 mmu:12770 mmu:12771 mmu:12772 mmu:12773 mmu:12774 mmu:12775 mmu:12776 mmu:12777 mmu:13051 mmu:227288 mmu:23832 mmu:80901
- Gsk3a: Original kegg element: gene;60;mmu:56637 mmu:606496
- Ccr1: Original kegg element: gene;1;mmu:12145 mmu:12458 mmu:12765 mmu:12766 mmu:12767 mmu:12768 mmu:12769 mmu:12770 mmu:12771 mmu:12772 mmu:12773 mmu:12774 mmu:12775 mmu:12776 mmu:12777 mmu:13051 mmu:227288 mmu:23832 mmu:80901
- [Cytokine-cytokine receptor interaction]: Original kegg element: map;5;path:mmu04060
- Adrbk1 (Grk2): Original kegg element: gene;23;mmu:110355 mmu:14772 mmu:14773 mmu:24013 mmu:26385
- Vav1: Original kegg element: gene;27;mmu:22324 mmu:22325 mmu:57257
- Stat2: Original kegg element: gene;43;mmu:20846 mmu:20847 mmu:20848 mmu:20851
- Ccl11: Original kegg element: gene;2;mmu:100039053 mmu:100039863 mmu:100504977 mmu:14825 mmu:15945 mmu:16963 mmu:17329 mmu:18829 mmu:20290 mmu:20292 mmu:20293 mmu:20295 mmu:20296 mmu:20297 mmu:20299 mmu:20300 mmu:20301 mmu:20302 mmu:20303 mmu:20304 mmu:20305 mmu:20306 mmu:20307 mmu:20308 mmu:20309 mmu:20310 mmu:20311 mmu:20312 mmu:20315 mmu:24047 mmu:541307 mmu:55985 mmu:56066 mmu:56221 mmu:56744 mmu:56838 mmu:57266 mmu:57349 mmu:65956 mmu:66102
- Grk6: Original kegg element: gene;23;mmu:110355 mmu:14772 mmu:14773 mmu:24013 mmu:26385
- Plcb3: Original kegg element: gene;11;mmu:18795 mmu:18796 mmu:18797 mmu:18798
- Cxcl9: Original kegg element: gene;2;mmu:100039053 mmu:100039863 mmu:100504977 mmu:14825 mmu:15945 mmu:16963 mmu:17329 mmu:18829 mmu:20290 mmu:20292 mmu:20293 mmu:20295 mmu:20296 mmu:20297 mmu:20299 mmu:20300 mmu:20301 mmu:20302 mmu:20303 mmu:20304 mmu:20305 mmu:20306 mmu:20307 mmu:20308 mmu:20309 mmu:20310 mmu:20311 mmu:20312 mmu:20315 mmu:24047 mmu:541307 mmu:55985 mmu:56066 mmu:56221 mmu:56744 mmu:56838 mmu:57266 mmu:57349 mmu:65956 mmu:66102
- Shc2: Original kegg element: gene;16;mmu:20416 mmu:20418 mmu:216148 mmu:271849
- Pik3r5: Original kegg element: gene;10;mmu:18706 mmu:18707 mmu:18708 mmu:18709 mmu:18710 mmu:30955 mmu:320207 mmu:74769
- Cxcr6: Original kegg element: gene;1;mmu:12145 mmu:12458 mmu:12765 mmu:12766 mmu:12767 mmu:12768 mmu:12769 mmu:12770 mmu:12771 mmu:12772 mmu:12773 mmu:12774 mmu:12775 mmu:12776 mmu:12777 mmu:13051 mmu:227288 mmu:23832 mmu:80901
- Cxcl14: Original kegg element: gene;2;mmu:100039053 mmu:100039863 mmu:100504977 mmu:14825 mmu:15945 mmu:16963 mmu:17329 mmu:18829 mmu:20290 mmu:20292 mmu:20293 mmu:20295 mmu:20296 mmu:20297 mmu:20299 mmu:20300 mmu:20301 mmu:20302 mmu:20303 mmu:20304 mmu:20305 mmu:20306 mmu:20307 mmu:20308 mmu:20309 mmu:20310 mmu:20311 mmu:20312 mmu:20315 mmu:24047 mmu:541307 mmu:55985 mmu:56066 mmu:56221 mmu:56744 mmu:56838 mmu:57266 mmu:57349 mmu:65956 mmu:66102
- Ccl8: Original kegg element: gene;2;mmu:100039053 mmu:100039863 mmu:100504977 mmu:14825 mmu:15945 mmu:16963 mmu:17329 mmu:18829 mmu:20290 mmu:20292 mmu:20293 mmu:20295 mmu:20296 mmu:20297 mmu:20299 mmu:20300 mmu:20301 mmu:20302 mmu:20303 mmu:20304 mmu:20305 mmu:20306 mmu:20307 mmu:20308 mmu:20309 mmu:20310 mmu:20311 mmu:20312 mmu:20315 mmu:24047 mmu:541307 mmu:55985 mmu:56066 mmu:56221 mmu:56744 mmu:56838 mmu:57266 mmu:57349 mmu:65956 mmu:66102
- Ccl12: Original kegg element: gene;2;mmu:100039053 mmu:100039863 mmu:100504977 mmu:14825 mmu:15945 mmu:16963 mmu:17329 mmu:18829 mmu:20290 mmu:20292 mmu:20293 mmu:20295 mmu:20296 mmu:20297 mmu:20299 mmu:20300 mmu:20301 mmu:20302 mmu:20303 mmu:20304 mmu:20305 mmu:20306 mmu:20307 mmu:20308 mmu:20309 mmu:20310 mmu:20311 mmu:20312 mmu:20315 mmu:24047 mmu:541307 mmu:55985 mmu:56066 mmu:56221 mmu:56744 mmu:56838 mmu:57266 mmu:57349 mmu:65956 mmu:66102
- Gnai3: Original kegg element: gene;17;mmu:14677 mmu:14678 mmu:14679
- [Jak-STAT signaling pathway]: Original kegg element: map;26;path:mmu04630
- Stat5b: Original kegg element: gene;43;mmu:20846 mmu:20847 mmu:20848 mmu:20851
- Ccr4: Original kegg element: gene;1;mmu:12145 mmu:12458 mmu:12765 mmu:12766 mmu:12767 mmu:12768 mmu:12769 mmu:12770 mmu:12771 mmu:12772 mmu:12773 mmu:12774 mmu:12775 mmu:12776 mmu:12777 mmu:13051 mmu:227288 mmu:23832 mmu:80901
- Shc4: Original kegg element: gene;16;mmu:20416 mmu:20418 mmu:216148 mmu:271849
- Gng7: Original kegg element: gene;18;mmu:100042311 mmu:100043318 mmu:100043507 mmu:100503710 mmu:14688 mmu:14693 mmu:14695 mmu:14696 mmu:14697 mmu:14699 mmu:14700 mmu:14701 mmu:14702 mmu:14704 mmu:14706 mmu:14707 mmu:14708 mmu:14709 mmu:14710 mmu:436049 mmu:64337 mmu:66066
- Cxcr4: Original kegg element: gene;1;mmu:12145 mmu:12458 mmu:12765 mmu:12766 mmu:12767 mmu:12768 mmu:12769 mmu:12770 mmu:12771 mmu:12772 mmu:12773 mmu:12774 mmu:12775 mmu:12776 mmu:12777 mmu:13051 mmu:227288 mmu:23832 mmu:80901
- Gnb1: Original kegg element: gene;18;mmu:100042311 mmu:100043318 mmu:100043507 mmu:100503710 mmu:14688 mmu:14693 mmu:14695 mmu:14696 mmu:14697 mmu:14699 mmu:14700 mmu:14701 mmu:14702 mmu:14704 mmu:14706 mmu:14707 mmu:14708 mmu:14709 mmu:14710 mmu:436049 mmu:64337 mmu:66066
- Mapk1: Original kegg element: gene;44;mmu:26413 mmu:26417
- Prkcz: Original kegg element: gene;52;mmu:18762
- Gm4356 (Gng5c): Original kegg element: gene;18;mmu:100042311 mmu:100043318 mmu:100043507 mmu:100503710 mmu:14688 mmu:14693 mmu:14695 mmu:14696 mmu:14697 mmu:14699 mmu:14700 mmu:14701 mmu:14702 mmu:14704 mmu:14706 mmu:14707 mmu:14708 mmu:14709 mmu:14710 mmu:436049 mmu:64337 mmu:66066
- Itk: Original kegg element: gene;28;mmu:16428
- Grb2: Original kegg element: gene;19;mmu:14784
- Pik3ca: Original kegg element: gene;10;mmu:18706 mmu:18707 mmu:18708 mmu:18709 mmu:18710 mmu:30955 mmu:320207 mmu:74769
- Rock1: Original kegg element: gene;25;mmu:19877 mmu:19878
- Prkx: Original kegg element: gene;40;mmu:18747 mmu:18749 mmu:19108
- Rock2: Original kegg element: gene;25;mmu:19877 mmu:19878
- Ccl21c (Ccl21d): Original kegg element: gene;2;mmu:100039053 mmu:100039863 mmu:100504977 mmu:14825 mmu:15945 mmu:16963 mmu:17329 mmu:18829 mmu:20290 mmu:20292 mmu:20293 mmu:20295 mmu:20296 mmu:20297 mmu:20299 mmu:20300 mmu:20301 mmu:20302 mmu:20303 mmu:20304 mmu:20305 mmu:20306 mmu:20307 mmu:20308 mmu:20309 mmu:20310 mmu:20311 mmu:20312 mmu:20315 mmu:24047 mmu:541307 mmu:55985 mmu:56066 mmu:56221 mmu:56744 mmu:56838 mmu:57266 mmu:57349 mmu:65956 mmu:66102
- Rela: Original kegg element: gene;53;mmu:18033 mmu:19697
- Sos1: Original kegg element: gene;58;mmu:20662 mmu:20663
- Cxcr3: Original kegg element: gene;1;mmu:12145 mmu:12458 mmu:12765 mmu:12766 mmu:12767 mmu:12768 mmu:12769 mmu:12770 mmu:12771 mmu:12772 mmu:12773 mmu:12774 mmu:12775 mmu:12776 mmu:12777 mmu:13051 mmu:227288 mmu:23832 mmu:80901
- Gng12: Original kegg element: gene;18;mmu:100042311 mmu:100043318 mmu:100043507 mmu:100503710 mmu:14688 mmu:14693 mmu:14695 mmu:14696 mmu:14697 mmu:14699 mmu:14700 mmu:14701 mmu:14702 mmu:14704 mmu:14706 mmu:14707 mmu:14708 mmu:14709 mmu:14710 mmu:436049 mmu:64337 mmu:66066
- guanine nucleotide-binding protein G(I)/G(S)/G(O) subunit gamma-12-like (Gng14): Original kegg element: gene;18;mmu:100042311 mmu:100043318 mmu:100043507 mmu:100503710 mmu:14688 mmu:14693 mmu:14695 mmu:14696 mmu:14697 mmu:14699 mmu:14700 mmu:14701 mmu:14702 mmu:14704 mmu:14706 mmu:14707 mmu:14708 mmu:14709 mmu:14710 mmu:436049 mmu:64337 mmu:66066
- Gng8: Original kegg element: gene;18;mmu:100042311 mmu:100043318 mmu:100043507 mmu:100503710 mmu:14688 mmu:14693 mmu:14695 mmu:14696 mmu:14697 mmu:14699 mmu:14700 mmu:14701 mmu:14702 mmu:14704 mmu:14706 mmu:14707 mmu:14708 mmu:14709 mmu:14710 mmu:436049 mmu:64337 mmu:66066
- Adcy7: Original kegg element: gene;30;mmu:104110 mmu:104111 mmu:11512 mmu:11513 mmu:11514 mmu:11515 mmu:210044 mmu:224129 mmu:432530
- Rap1a: Original kegg element: gene;32;mmu:109905 mmu:215449
- Kras: Original kegg element: gene;46;mmu:15461 mmu:16653 mmu:18176
- Xcl1: Original kegg element: gene;2;mmu:100039053 mmu:100039863 mmu:100504977 mmu:14825 mmu:15945 mmu:16963 mmu:17329 mmu:18829 mmu:20290 mmu:20292 mmu:20293 mmu:20295 mmu:20296 mmu:20297 mmu:20299 mmu:20300 mmu:20301 mmu:20302 mmu:20303 mmu:20304 mmu:20305 mmu:20306 mmu:20307 mmu:20308 mmu:20309 mmu:20310 mmu:20311 mmu:20312 mmu:20315 mmu:24047 mmu:541307 mmu:55985 mmu:56066 mmu:56221 mmu:56744 mmu:56838 mmu:57266 mmu:57349 mmu:65956 mmu:66102
- Sos2: Original kegg element: gene;58;mmu:20662 mmu:20663
- Plcb2: Original kegg element: gene;11;mmu:18795 mmu:18796 mmu:18797 mmu:18798
- Akt2: Original kegg element: gene;45;mmu:11651 mmu:11652 mmu:23797
- Ccr5: Original kegg element: gene;1;mmu:12145 mmu:12458 mmu:12765 mmu:12766 mmu:12767 mmu:12768 mmu:12769 mmu:12770 mmu:12771 mmu:12772 mmu:12773 mmu:12774 mmu:12775 mmu:12776 mmu:12777 mmu:13051 mmu:227288 mmu:23832 mmu:80901
- Ccr2: Original kegg element: gene;1;mmu:12145 mmu:12458 mmu:12765 mmu:12766 mmu:12767 mmu:12768 mmu:12769 mmu:12770 mmu:12771 mmu:12772 mmu:12773 mmu:12774 mmu:12775 mmu:12776 mmu:12777 mmu:13051 mmu:227288 mmu:23832 mmu:80901
- Gm15776 (Gng5-ps): Original kegg element: gene;18;mmu:100042311 mmu:100043318 mmu:100043507 mmu:100503710 mmu:14688 mmu:14693 mmu:14695 mmu:14696 mmu:14697 mmu:14699 mmu:14700 mmu:14701 mmu:14702 mmu:14704 mmu:14706 mmu:14707 mmu:14708 mmu:14709 mmu:14710 mmu:436049 mmu:64337 mmu:66066
- Cxcl12: Original kegg element: gene;2;mmu:100039053 mmu:100039863 mmu:100504977 mmu:14825 mmu:15945 mmu:16963 mmu:17329 mmu:18829 mmu:20290 mmu:20292 mmu:20293 mmu:20295 mmu:20296 mmu:20297 mmu:20299 mmu:20300 mmu:20301 mmu:20302 mmu:20303 mmu:20304 mmu:20305 mmu:20306 mmu:20307 mmu:20308 mmu:20309 mmu:20310 mmu:20311 mmu:20312 mmu:20315 mmu:24047 mmu:541307 mmu:55985 mmu:56066 mmu:56221 mmu:56744 mmu:56838 mmu:57266 mmu:57349 mmu:65956 mmu:66102
- Cxcl1: Original kegg element: gene;2;mmu:100039053 mmu:100039863 mmu:100504977 mmu:14825 mmu:15945 mmu:16963 mmu:17329 mmu:18829 mmu:20290 mmu:20292 mmu:20293 mmu:20295 mmu:20296 mmu:20297 mmu:20299 mmu:20300 mmu:20301 mmu:20302 mmu:20303 mmu:20304 mmu:20305 mmu:20306 mmu:20307 mmu:20308 mmu:20309 mmu:20310 mmu:20311 mmu:20312 mmu:20315 mmu:24047 mmu:541307 mmu:55985 mmu:56066 mmu:56221 mmu:56744 mmu:56838 mmu:57266 mmu:57349 mmu:65956 mmu:66102
- Ncf1: Original kegg element: gene;38;mmu:17969
- Gngt1: Original kegg element: gene;18;mmu:100042311 mmu:100043318 mmu:100043507 mmu:100503710 mmu:14688 mmu:14693 mmu:14695 mmu:14696 mmu:14697 mmu:14699 mmu:14700 mmu:14701 mmu:14702 mmu:14704 mmu:14706 mmu:14707 mmu:14708 mmu:14709 mmu:14710 mmu:436049 mmu:64337 mmu:66066
- Cxcl10: Original kegg element: gene;2;mmu:100039053 mmu:100039863 mmu:100504977 mmu:14825 mmu:15945 mmu:16963 mmu:17329 mmu:18829 mmu:20290 mmu:20292 mmu:20293 mmu:20295 mmu:20296 mmu:20297 mmu:20299 mmu:20300 mmu:20301 mmu:20302 mmu:20303 mmu:20304 mmu:20305 mmu:20306 mmu:20307 mmu:20308 mmu:20309 mmu:20310 mmu:20311 mmu:20312 mmu:20315 mmu:24047 mmu:541307 mmu:55985 mmu:56066 mmu:56221 mmu:56744 mmu:56838 mmu:57266 mmu:57349 mmu:65956 mmu:66102
- Ccl24: Original kegg element: gene;2;mmu:100039053 mmu:100039863 mmu:100504977 mmu:14825 mmu:15945 mmu:16963 mmu:17329 mmu:18829 mmu:20290 mmu:20292 mmu:20293 mmu:20295 mmu:20296 mmu:20297 mmu:20299 mmu:20300 mmu:20301 mmu:20302 mmu:20303 mmu:20304 mmu:20305 mmu:20306 mmu:20307 mmu:20308 mmu:20309 mmu:20310 mmu:20311 mmu:20312 mmu:20315 mmu:24047 mmu:541307 mmu:55985 mmu:56066 mmu:56221 mmu:56744 mmu:56838 mmu:57266 mmu:57349 mmu:65956 mmu:66102
- Grk4: Original kegg element: gene;23;mmu:110355 mmu:14772 mmu:14773 mmu:24013 mmu:26385
- Ccr6: Original kegg element: gene;1;mmu:12145 mmu:12458 mmu:12765 mmu:12766 mmu:12767 mmu:12768 mmu:12769 mmu:12770 mmu:12771 mmu:12772 mmu:12773 mmu:12774 mmu:12775 mmu:12776 mmu:12777 mmu:13051 mmu:227288 mmu:23832 mmu:80901
- Ccl3: Original kegg element: gene;2;mmu:100039053 mmu:100039863 mmu:100504977 mmu:14825 mmu:15945 mmu:16963 mmu:17329 mmu:18829 mmu:20290 mmu:20292 mmu:20293 mmu:20295 mmu:20296 mmu:20297 mmu:20299 mmu:20300 mmu:20301 mmu:20302 mmu:20303 mmu:20304 mmu:20305 mmu:20306 mmu:20307 mmu:20308 mmu:20309 mmu:20310 mmu:20311 mmu:20312 mmu:20315 mmu:24047 mmu:541307 mmu:55985 mmu:56066 mmu:56221 mmu:56744 mmu:56838 mmu:57266 mmu:57349 mmu:65956 mmu:66102
- Akt3: Original kegg element: gene;45;mmu:11651 mmu:11652 mmu:23797
- Ccr9: Original kegg element: gene;1;mmu:12145 mmu:12458 mmu:12765 mmu:12766 mmu:12767 mmu:12768 mmu:12769 mmu:12770 mmu:12771 mmu:12772 mmu:12773 mmu:12774 mmu:12775 mmu:12776 mmu:12777 mmu:13051 mmu:227288 mmu:23832 mmu:80901
- Plcb1: Original kegg element: gene;11;mmu:18795 mmu:18796 mmu:18797 mmu:18798
- Ikbkb: Original kegg element: gene;54;mmu:12675 mmu:16150 mmu:16151
- Ccl6: Original kegg element: gene;2;mmu:100039053 mmu:100039863 mmu:100504977 mmu:14825 mmu:15945 mmu:16963 mmu:17329 mmu:18829 mmu:20290 mmu:20292 mmu:20293 mmu:20295 mmu:20296 mmu:20297 mmu:20299 mmu:20300 mmu:20301 mmu:20302 mmu:20303 mmu:20304 mmu:20305 mmu:20306 mmu:20307 mmu:20308 mmu:20309 mmu:20310 mmu:20311 mmu:20312 mmu:20315 mmu:24047 mmu:541307 mmu:55985 mmu:56066 mmu:56221 mmu:56744 mmu:56838 mmu:57266 mmu:57349 mmu:65956 mmu:66102
- Hras1: Original kegg element: gene;46;mmu:15461 mmu:16653 mmu:18176
- Ccl28: Original kegg element: gene;2;mmu:100039053 mmu:100039863 mmu:100504977 mmu:14825 mmu:15945 mmu:16963 mmu:17329 mmu:18829 mmu:20290 mmu:20292 mmu:20293 mmu:20295 mmu:20296 mmu:20297 mmu:20299 mmu:20300 mmu:20301 mmu:20302 mmu:20303 mmu:20304 mmu:20305 mmu:20306 mmu:20307 mmu:20308 mmu:20309 mmu:20310 mmu:20311 mmu:20312 mmu:20315 mmu:24047 mmu:541307 mmu:55985 mmu:56066 mmu:56221 mmu:56744 mmu:56838 mmu:57266 mmu:57349 mmu:65956 mmu:66102
- Pard3: Original kegg element: gene;35;mmu:93742
- Tiam2: Original kegg element: gene;37;mmu:21844 mmu:24001
- Ccl2: Original kegg element: gene;2;mmu:100039053 mmu:100039863 mmu:100504977 mmu:14825 mmu:15945 mmu:16963 mmu:17329 mmu:18829 mmu:20290 mmu:20292 mmu:20293 mmu:20295 mmu:20296 mmu:20297 mmu:20299 mmu:20300 mmu:20301 mmu:20302 mmu:20303 mmu:20304 mmu:20305 mmu:20306 mmu:20307 mmu:20308 mmu:20309 mmu:20310 mmu:20311 mmu:20312 mmu:20315 mmu:24047 mmu:541307 mmu:55985 mmu:56066 mmu:56221 mmu:56744 mmu:56838 mmu:57266 mmu:57349 mmu:65956 mmu:66102
- Akt1: Original kegg element: gene;45;mmu:11651 mmu:11652 mmu:23797
- Cxcr1: Original kegg element: gene;1;mmu:12145 mmu:12458 mmu:12765 mmu:12766 mmu:12767 mmu:12768 mmu:12769 mmu:12770 mmu:12771 mmu:12772 mmu:12773 mmu:12774 mmu:12775 mmu:12776 mmu:12777 mmu:13051 mmu:227288 mmu:23832 mmu:80901
- Cxcl15: Original kegg element: gene;2;mmu:100039053 mmu:100039863 mmu:100504977 mmu:14825 mmu:15945 mmu:16963 mmu:17329 mmu:18829 mmu:20290 mmu:20292 mmu:20293 mmu:20295 mmu:20296 mmu:20297 mmu:20299 mmu:20300 mmu:20301 mmu:20302 mmu:20303 mmu:20304 mmu:20305 mmu:20306 mmu:20307 mmu:20308 mmu:20309 mmu:20310 mmu:20311 mmu:20312 mmu:20315 mmu:24047 mmu:541307 mmu:55985 mmu:56066 mmu:56221 mmu:56744 mmu:56838 mmu:57266 mmu:57349 mmu:65956 mmu:66102
- Vav3: Original kegg element: gene;27;mmu:22324 mmu:22325 mmu:57257
- Nras: Original kegg element: gene;46;mmu:15461 mmu:16653 mmu:18176
- Fgr: Original kegg element: gene;7;mmu:12988 mmu:14191 mmu:15162 mmu:17096 mmu:666513
- Ptk2b: Original kegg element: gene;41;mmu:19229
- Gnb4: Original kegg element: gene;18;mmu:100042311 mmu:100043318 mmu:100043507 mmu:100503710 mmu:14688 mmu:14693 mmu:14695 mmu:14696 mmu:14697 mmu:14699 mmu:14700 mmu:14701 mmu:14702 mmu:14704 mmu:14706 mmu:14707 mmu:14708 mmu:14709 mmu:14710 mmu:436049 mmu:64337 mmu:66066
- Was: Original kegg element: gene;33;mmu:22376 mmu:73178
- Ccl19: Original kegg element: gene;2;mmu:100039053 mmu:100039863 mmu:100504977 mmu:14825 mmu:15945 mmu:16963 mmu:17329 mmu:18829 mmu:20290 mmu:20292 mmu:20293 mmu:20295 mmu:20296 mmu:20297 mmu:20299 mmu:20300 mmu:20301 mmu:20302 mmu:20303 mmu:20304 mmu:20305 mmu:20306 mmu:20307 mmu:20308 mmu:20309 mmu:20310 mmu:20311 mmu:20312 mmu:20315 mmu:24047 mmu:541307 mmu:55985 mmu:56066 mmu:56221 mmu:56744 mmu:56838 mmu:57266 mmu:57349 mmu:65956 mmu:66102
- Prkcz: Original kegg element: gene;36;mmu:18762
- Ccl25: Original kegg element: gene;2;mmu:100039053 mmu:100039863 mmu:100504977 mmu:14825 mmu:15945 mmu:16963 mmu:17329 mmu:18829 mmu:20290 mmu:20292 mmu:20293 mmu:20295 mmu:20296 mmu:20297 mmu:20299 mmu:20300 mmu:20301 mmu:20302 mmu:20303 mmu:20304 mmu:20305 mmu:20306 mmu:20307 mmu:20308 mmu:20309 mmu:20310 mmu:20311 mmu:20312 mmu:20315 mmu:24047 mmu:541307 mmu:55985 mmu:56066 mmu:56221 mmu:56744 mmu:56838 mmu:57266 mmu:57349 mmu:65956 mmu:66102
- Mapk3: Original kegg element: gene;44;mmu:26413 mmu:26417
- Adcy3: Original kegg element: gene;30;mmu:104110 mmu:104111 mmu:11512 mmu:11513 mmu:11514 mmu:11515 mmu:210044 mmu:224129 mmu:432530
- Gm2023 (Ccl19): Original kegg element: gene;2;mmu:100039053 mmu:100039863 mmu:100504977 mmu:14825 mmu:15945 mmu:16963 mmu:17329 mmu:18829 mmu:20290 mmu:20292 mmu:20293 mmu:20295 mmu:20296 mmu:20297 mmu:20299 mmu:20300 mmu:20301 mmu:20302 mmu:20303 mmu:20304 mmu:20305 mmu:20306 mmu:20307 mmu:20308 mmu:20309 mmu:20310 mmu:20311 mmu:20312 mmu:20315 mmu:24047 mmu:541307 mmu:55985 mmu:56066 mmu:56221 mmu:56744 mmu:56838 mmu:57266 mmu:57349 mmu:65956 mmu:66102
- Grk1: Original kegg element: gene;23;mmu:110355 mmu:14772 mmu:14773 mmu:24013 mmu:26385
- Adcy4: Original kegg element: gene;30;mmu:104110 mmu:104111 mmu:11512 mmu:11513 mmu:11514 mmu:11515 mmu:210044 mmu:224129 mmu:432530
- Adcy8: Original kegg element: gene;30;mmu:104110 mmu:104111 mmu:11512 mmu:11513 mmu:11514 mmu:11515 mmu:210044 mmu:224129 mmu:432530
- Ccl27a: Original kegg element: gene;2;mmu:100039053 mmu:100039863 mmu:100504977 mmu:14825 mmu:15945 mmu:16963 mmu:17329 mmu:18829 mmu:20290 mmu:20292 mmu:20293 mmu:20295 mmu:20296 mmu:20297 mmu:20299 mmu:20300 mmu:20301 mmu:20302 mmu:20303 mmu:20304 mmu:20305 mmu:20306 mmu:20307 mmu:20308 mmu:20309 mmu:20310 mmu:20311 mmu:20312 mmu:20315 mmu:24047 mmu:541307 mmu:55985 mmu:56066 mmu:56221 mmu:56744 mmu:56838 mmu:57266 mmu:57349 mmu:65956 mmu:66102
- Gm3785: Original kegg element: gene;18;mmu:100042311 mmu:100043318 mmu:100043507 mmu:100503710 mmu:14688 mmu:14693 mmu:14695 mmu:14696 mmu:14697 mmu:14699 mmu:14700 mmu:14701 mmu:14702 mmu:14704 mmu:14706 mmu:14707 mmu:14708 mmu:14709 mmu:14710 mmu:436049 mmu:64337 mmu:66066
- Gng13: Original kegg element: gene;18;mmu:100042311 mmu:100043318 mmu:100043507 mmu:100503710 mmu:14688 mmu:14693 mmu:14695 mmu:14696 mmu:14697 mmu:14699 mmu:14700 mmu:14701 mmu:14702 mmu:14704 mmu:14706 mmu:14707 mmu:14708 mmu:14709 mmu:14710 mmu:436049 mmu:64337 mmu:66066
- Rhoa: Original kegg element: gene;9;mmu:11848 mmu:433749
- Elmo1: Original kegg element: gene;21;mmu:140580
- c-C motif chemokine 12-like (Ccl12): Original kegg element: gene;2;mmu:100039053 mmu:100039863 mmu:100504977 mmu:14825 mmu:15945 mmu:16963 mmu:17329 mmu:18829 mmu:20290 mmu:20292 mmu:20293 mmu:20295 mmu:20296 mmu:20297 mmu:20299 mmu:20300 mmu:20301 mmu:20302 mmu:20303 mmu:20304 mmu:20305 mmu:20306 mmu:20307 mmu:20308 mmu:20309 mmu:20310 mmu:20311 mmu:20312 mmu:20315 mmu:24047 mmu:541307 mmu:55985 mmu:56066 mmu:56221 mmu:56744 mmu:56838 mmu:57266 mmu:57349 mmu:65956 mmu:66102
- Hck: Original kegg element: gene;7;mmu:12988 mmu:14191 mmu:15162 mmu:17096 mmu:666513
- Cxcl13: Original kegg element: gene;2;mmu:100039053 mmu:100039863 mmu:100504977 mmu:14825 mmu:15945 mmu:16963 mmu:17329 mmu:18829 mmu:20290 mmu:20292 mmu:20293 mmu:20295 mmu:20296 mmu:20297 mmu:20299 mmu:20300 mmu:20301 mmu:20302 mmu:20303 mmu:20304 mmu:20305 mmu:20306 mmu:20307 mmu:20308 mmu:20309 mmu:20310 mmu:20311 mmu:20312 mmu:20315 mmu:24047 mmu:541307 mmu:55985 mmu:56066 mmu:56221 mmu:56744 mmu:56838 mmu:57266 mmu:57349 mmu:65956 mmu:66102
- Gnai1: Original kegg element: gene;17;mmu:14677 mmu:14678 mmu:14679
- Nfkbia: Original kegg element: gene;55;mmu:18035 mmu:18036
- Stat3: Original kegg element: gene;43;mmu:20846 mmu:20847 mmu:20848 mmu:20851
- Cxcr5: Original kegg element: gene;1;mmu:12145 mmu:12458 mmu:12765 mmu:12766 mmu:12767 mmu:12768 mmu:12769 mmu:12770 mmu:12771 mmu:12772 mmu:12773 mmu:12774 mmu:12775 mmu:12776 mmu:12777 mmu:13051 mmu:227288 mmu:23832 mmu:80901
- Ccl26: Original kegg element: gene;2;mmu:100039053 mmu:100039863 mmu:100504977 mmu:14825 mmu:15945 mmu:16963 mmu:17329 mmu:18829 mmu:20290 mmu:20292 mmu:20293 mmu:20295 mmu:20296 mmu:20297 mmu:20299 mmu:20300 mmu:20301 mmu:20302 mmu:20303 mmu:20304 mmu:20305 mmu:20306 mmu:20307 mmu:20308 mmu:20309 mmu:20310 mmu:20311 mmu:20312 mmu:20315 mmu:24047 mmu:541307 mmu:55985 mmu:56066 mmu:56221 mmu:56744 mmu:56838 mmu:57266 mmu:57349 mmu:65956 mmu:66102
- Adcy9: Original kegg element: gene;30;mmu:104110 mmu:104111 mmu:11512 mmu:11513 mmu:11514 mmu:11515 mmu:210044 mmu:224129 mmu:432530
- Map2k1: Original kegg element: gene;47;mmu:26395
- Prkcd: Original kegg element: gene;34;mmu:18751 mmu:18753
- Gnb2: Original kegg element: gene;18;mmu:100042311 mmu:100043318 mmu:100043507 mmu:100503710 mmu:14688 mmu:14693 mmu:14695 mmu:14696 mmu:14697 mmu:14699 mmu:14700 mmu:14701 mmu:14702 mmu:14704 mmu:14706 mmu:14707 mmu:14708 mmu:14709 mmu:14710 mmu:436049 mmu:64337 mmu:66066
- Ccl5: Original kegg element: gene;2;mmu:100039053 mmu:100039863 mmu:100504977 mmu:14825 mmu:15945 mmu:16963 mmu:17329 mmu:18829 mmu:20290 mmu:20292 mmu:20293 mmu:20295 mmu:20296 mmu:20297 mmu:20299 mmu:20300 mmu:20301 mmu:20302 mmu:20303 mmu:20304 mmu:20305 mmu:20306 mmu:20307 mmu:20308 mmu:20309 mmu:20310 mmu:20311 mmu:20312 mmu:20315 mmu:24047 mmu:541307 mmu:55985 mmu:56066 mmu:56221 mmu:56744 mmu:56838 mmu:57266 mmu:57349 mmu:65956 mmu:66102
- Nfkbib: Original kegg element: gene;55;mmu:18035 mmu:18036
- Grk5: Original kegg element: gene;23;mmu:110355 mmu:14772 mmu:14773 mmu:24013 mmu:26385
- Rap1b: Original kegg element: gene;32;mmu:109905 mmu:215449
- Arrb1: Original kegg element: gene;24;mmu:109689 mmu:216869
- Ccl21a: Original kegg element: gene;2;mmu:100039053 mmu:100039863 mmu:100504977 mmu:14825 mmu:15945 mmu:16963 mmu:17329 mmu:18829 mmu:20290 mmu:20292 mmu:20293 mmu:20295 mmu:20296 mmu:20297 mmu:20299 mmu:20300 mmu:20301 mmu:20302 mmu:20303 mmu:20304 mmu:20305 mmu:20306 mmu:20307 mmu:20308 mmu:20309 mmu:20310 mmu:20311 mmu:20312 mmu:20315 mmu:24047 mmu:541307 mmu:55985 mmu:56066 mmu:56221 mmu:56744 mmu:56838 mmu:57266 mmu:57349 mmu:65956 mmu:66102
- Cxcl2: Original kegg element: gene;2;mmu:100039053 mmu:100039863 mmu:100504977 mmu:14825 mmu:15945 mmu:16963 mmu:17329 mmu:18829 mmu:20290 mmu:20292 mmu:20293 mmu:20295 mmu:20296 mmu:20297 mmu:20299 mmu:20300 mmu:20301 mmu:20302 mmu:20303 mmu:20304 mmu:20305 mmu:20306 mmu:20307 mmu:20308 mmu:20309 mmu:20310 mmu:20311 mmu:20312 mmu:20315 mmu:24047 mmu:541307 mmu:55985 mmu:56066 mmu:56221 mmu:56744 mmu:56838 mmu:57266 mmu:57349 mmu:65956 mmu:66102
- Ikbkg: Original kegg element: gene;54;mmu:12675 mmu:16150 mmu:16151
- Adcy1: Original kegg element: gene;30;mmu:104110 mmu:104111 mmu:11512 mmu:11513 mmu:11514 mmu:11515 mmu:210044 mmu:224129 mmu:432530
- Ccl20: Original kegg element: gene;2;mmu:100039053 mmu:100039863 mmu:100504977 mmu:14825 mmu:15945 mmu:16963 mmu:17329 mmu:18829 mmu:20290 mmu:20292 mmu:20293 mmu:20295 mmu:20296 mmu:20297 mmu:20299 mmu:20300 mmu:20301 mmu:20302 mmu:20303 mmu:20304 mmu:20305 mmu:20306 mmu:20307 mmu:20308 mmu:20309 mmu:20310 mmu:20311 mmu:20312 mmu:20315 mmu:24047 mmu:541307 mmu:55985 mmu:56066 mmu:56221 mmu:56744 mmu:56838 mmu:57266 mmu:57349 mmu:65956 mmu:66102
- Gng3: Original kegg element: gene;18;mmu:100042311 mmu:100043318 mmu:100043507 mmu:100503710 mmu:14688 mmu:14693 mmu:14695 mmu:14696 mmu:14697 mmu:14699 mmu:14700 mmu:14701 mmu:14702 mmu:14704 mmu:14706 mmu:14707 mmu:14708 mmu:14709 mmu:14710 mmu:436049 mmu:64337 mmu:66066
- Cxcr2: Original kegg element: gene;1;mmu:12145 mmu:12458 mmu:12765 mmu:12766 mmu:12767 mmu:12768 mmu:12769 mmu:12770 mmu:12771 mmu:12772 mmu:12773 mmu:12774 mmu:12775 mmu:12776 mmu:12777 mmu:13051 mmu:227288 mmu:23832 mmu:80901
- Adcy6: Original kegg element: gene;30;mmu:104110 mmu:104111 mmu:11512 mmu:11513 mmu:11514 mmu:11515 mmu:210044 mmu:224129 mmu:432530
- Pik3cg: Original kegg element: gene;10;mmu:18706 mmu:18707 mmu:18708 mmu:18709 mmu:18710 mmu:30955 mmu:320207 mmu:74769